3,4-Dihydroxyphthalate (cpd02061) in ModelSEED biochemistry

formula C8H4O6, charge -2, mass 196.0; SMILES O=C([O-])c1ccc(O)c(O)c1C(=O)[O-]; InChIKey QXGJCWSBOZXWOV-UHFFFAOYSA-L

Synonyms: 3,4-Dihydroxyphthalic acid; 3,4-dihydroxybenzene-1,3-dicarboxylate; 3,4-dihydroxyphthalate dianion

KEGG C03223; MetaCyc CPD-635; ChEBI 58137

Formed in:
- NAD + Phthalate 3,4-cis-dihydrodiol <=> NADH + H+ + 3,4-Dihydroxyphthalate (rxn16090, EC 1.3.1.-)
Consumed in:
- H+ + 3,4-Dihydroxyphthalate <=> CO2 + Protocatechuate (rxn01195, EC 4.1.1.69)